Possible Homo sapiens genes, matched automatically to the figure's text: CACNA1C, CACNA1D, ADCY9, GNAQ, GNB1, GRIA1, SLC17A6, GRIA2, ITPR3, DLGAP1, GRID1, GRIK2, GRIK3, SLC1A1, MAPK1, PPP2CA, MAPK10, MAPK9, BRAF, SCN1A, GSK3B, CACNA2D1, CAT, SLC6A1, SCN7A, PLCL1, ATP2B4, KCNQ3, GAD1

Caption: A conceptualized network for the 7 enriched neurotransmission pathways. The conceptualized figure is cited from the book of Stephen M. Stahl (2013). The 7 pathways involve transmissions of neurotransmitters of glutamate (Glu), (nor) epinephrine (NE), dopamine (DA), endocannabinoid (EC), γ-aminobutyric acid (GABA), serotonin (5HT) and acetylcholine (Ach) across presynaptic and postsynaptic neurons. The synaptic structures (pre- and post- synaptic terminals, and cleft) for each neurotransmitter signaling are marked on the neuron surfaces, around which, the positively selected genes (PSGs) within the signaling pathway are labeled with different colors for distinct species (chicken, dog, pig, cattle, horse and rabbit, cat). Glutamatergic synapse pathway is interpreted in detail in the middle, in which genes with signals of selection are marked
Paper: Genome-wide analysis reveals molecular convergence underlying domestication in 7 bird and mammals. Yali Hou, et al. BMC Genomics. 2020;21:204. PMC7057487, F3
Pathway figure: Conceptualized network for the 7 enriched neurotransmission pathways
